Organism: Homo sapiens
Source: miRTarBase
Content: experimentally tested microRNA to target interactions; genes are those of the organism named

Weak evidence from CLASH, PMID 23622248 (1):
MMP25

Weak evidence from HITS-CLIP, PMID 19536157 (3):
TMEM175, C22orf46P, PCYOX1L

Weak evidence from HITS-CLIP, PMID 23313552 (2):
SOD2, GPR137C

Weak evidence from HITS-CLIP, PMID 23824327 (6):
- ADAMTS13 (ADAM metallopeptidase with thrombospondin type 1 motif 13)
- C8orf17 (chromosome 8 putative open reading frame 17)
- JCAD (junctional cadherin 5 associated)
- KCNN3 (potassium calcium-activated channel subfamily N member 3)
- SERPINC1 (serpin family C member 1)
- TBR1 (T-box brain transcription factor 1)

Weak evidence from PAR-CLIP, PMID 20371350 (3):
- HIPK3 (homeodomain interacting protein kinase 3)
- POTED (POTE ankyrin domain family member D)
- RAB22A (RAB22A, member RAS oncogene family)

Weak evidence from PAR-CLIP, PMID 21572407 (1):
ADSS2

Weak evidence from PAR-CLIP, PMID 22012620 (6):
- TET3 (tet methylcytosine dioxygenase 3)
- TBL1XR1 (TBL1X/Y related 1)
- HOXA9 (homeobox A9)
- FAM241A (family with sequence similarity 241 member A)
- FGF2 (fibroblast growth factor 2)
- RAB32 (RAB32, member RAS oncogene family)

Weak evidence from PAR-CLIP, PMID 23592263 (4):
- ATP5MC3 (ATP synthase membrane subunit c locus 3)
- RAB5B (RAB5B, member RAS oncogene family)
- RAB14 (RAB14, member RAS oncogene family)
- G3BP2 (G3BP stress granule assembly factor 2)

Weak evidence from PAR-CLIP, PMID 26701625 (3):
TPM3, RUSF1, LIF

Weak evidence from PAR-CLIP, PMID 27292025 (3):
- MIEF2 (mitochondrial elongation factor 2)
- SFXN3 (sideroflexin 3)
- FAM193B (family with sequence similarity 193 member B)

microRNA: hsa-miR-181c-3p
